EC 6.3.4.3, formate---tetrahydrofolate ligase (SABIO-RK enzyme)
Other names: formate:tetrahydrofolate ligase (ADP-forming); formyltetrahydrofolate synthetase; 10-formyltetrahydrofolate synthetase; tetrahydrofolic formylase; tetrahydrofolate formylase
Class: Ligases > Forming carbon-nitrogen bonds > Other carbon--nitrogen ligases

Reactions measured:
- ATP + Formate + 5,6,7,8-Tetrahydrofolate <-> ADP + Phosphate + 10-Formyltetrahydrofolate
- ATP + Formate + 5,6,7,8-Tetrahydropteroylpentaglutamate <-> ADP + Phosphate + 10-Formyltetrahydrofolylpentaglutamate